A drug

Properties:
- Formula: (C2H3O2)2. Ca. H2O
- Exact mass: 175.9998
- Mol weight: 176.18

Efficacy:
- Supplement (calcium)

Class:
- Gastrointestinal agent
- DG01980  Calcium

The drug described above: Calcium acetate (JAN)
KEGG drug D02257
Also called: Calcium acetate monohydrate

Classification:
- Drug groups > Gastrointestinal agent > DG01980  Calcium > DG01299  Calcium acetate

Comment:
- Chemical structure group: DG01299
- Product (DG01299): D00931<US>

Cross-references:
- CAS: 5743-26-0
- PubChem: 7849316
- LigandBox: D02257
- NIKKAJI: J311.368J
